MNXR192230: R07888

Reaction: FADH2 + trans-2-Enoyl-OPC8-CoA + 2 H(+) = FAD + OPC8-CoA
Mass and charge balanced.
Compounds:
- FADH2 (MNXM1105762; chebi:58307), C27H33N9O15P2, charge -2, SMILES CC1=CC2=C(C=C1C)N(C[C@H](O)[C@H](O)[C@H](O)COP(=O)([O-])OP(=O)([O-])OC[C@H]1O[C@@H](N3C=NC4=C3N=CN=C4N)[C@H](O)[C@@H]1O)C1=C(N2)C(=O)NC(=O)N1
- trans-2-Enoyl-OPC8-CoA (MNXM1363922; keggC:C16328), C39H62N7O18P3S, charge 0, SMILES CC/C=C\C[C@@H]1C(=O)CC[C@@H]1CCCCC/C=C/C(=O)SCCNC(=O)CCNC(=O)[C@H](O)C(C)(C)COP(=O)(O)OP(=O)(O)OC[C@H]1O[C@@H](N2C=NC3=C2N=CN=C3N)[C@H](O)[C@@H]1OP(=O)(O)O
- H(+) (MNXM1; mnx:PROTON), H, charge 1, SMILES [H+]
- FAD (MNXM1364149; chebi:57692), C27H33N9O15P2, charge 0, SMILES CC1=CC2=C(C=C1C)N(C[C@H](O)[C@H](O)[C@H](O)COP(=O)(O)OP(=O)(O)OC[C@H]1O[C@@H](N3C=NC4=C3N=CN=C4N)[C@H](O)[C@@H]1O)C1=NC(=O)NC(=O)C1=N2
- OPC8-CoA (MNXM730784; keggC:C16327), C39H64N7O18P3S, charge 0, SMILES CC/C=C\C[C@@H]1C(=O)CC[C@@H]1CCCCCCCC(=O)SCCNC(=O)CCNC(=O)[C@H](O)C(C)(C)COP(=O)(O)OP(=O)(O)OC[C@H]1O[C@@H](N2C=NC3=C2N=CN=C3N)[C@H](O)[C@@H]1OP(=O)(O)O
EC numbers: 1.3.3.6 (acyl-CoA oxidase)

The same reaction in each source database:
- KEGG R07888: OPC8-CoA + FAD <=> trans-2-Enoyl-OPC8-CoA + FADH2
- ModelSEED rxn07678 (R07888): FAD + OPC8-CoA = FADH2 + trans-2-Enoyl-OPC8-CoA
- ModelSEED rxn32032 (rxn969_x): FAD + OPC8-CoA = FADH2 + OPC8-trans-2-enoyl-CoA
